KLRC2: pathway-derived functional interactions
Reactome functional interaction network. Organism: Homo sapiens.

- KLRC2 acts on [catalysis] BTK, GRAP2, GRB2, LAT, LCP2, PLCG1, PLCG2, SHC1, SOS1, VAV2, VAV3.
- KLRC2 is acted on by [catalysis, same complex, shared input] FYN, LCK.
- KLRC2 is functionally linked, without direction, to [same complex, shared input] PIK3CA, PIK3CB, PIK3R1, PIK3R2, SYK, TYROBP.
- KLRC2 is functionally linked, without direction, to [same complex] B2M, HLA-E, KLRD1.